Selenocysteinyl-tRNA(Sec) biosynthesis in Burkholderia mallei (strain SAVP1)

Class: Aminoacyl-tRNA biosynthesis

Sub-pathway: L-seryl-tRNA(Sec) from L-serine and tRNA(Sec)
Step 1 of 1: Serine--tRNA ligase, gene serS (BMASAVP1_A0794), UniProt A1V1N6, EC 6.1.1.11
  tRNA(Ser) + L-serine + ATP = L-seryl-tRNA(Ser) + AMP + diphosphate + H(+) [RHEA:12292]
  tRNA(Sec) + L-serine + ATP = L-seryl-tRNA(Sec) + AMP + diphosphate + H(+) [RHEA:42580]
  Location: Cytoplasm
  Evidence for the pathway: by sequence model
